Participants:
- 5,7-dihydroxy-4-(hydroxymethyl)-6-methylphthalide: CHEBI:232447; formula C10H10O5, charge 0; SMILES Cc1c(O)c(CO)c2c(c1O)C(=O)OC2
- S-adenosyl-L-methionine [S-adenosyl-L-methionine zwitterion]: CHEBI:59789; formula C15H23N6O5S, charge 1; SMILES C[S+](CC[C@H]([NH3+])C(=O)[O-])C[C@H]1O[C@@H](n2cnc3c(N)ncnc32)[C@H](O)[C@@H]1O
- 5-hydroxy-4-(hydroxymethyl)-7-methoxy-6-methylphthalide: CHEBI:232448; formula C11H12O5, charge 0; SMILES COc1c(C)c(O)c(CO)c2c1C(=O)OC2
- S-adenosyl-L-homocysteine [S-adenosyl-L-homocysteine zwitterion]: CHEBI:57856; formula C14H20N6O5S, charge 0; SMILES Nc1ncnc2c1ncn2[C@@H]1O[C@H](CSCC[C@H]([NH3+])C(=O)[O-])[C@@H](O)[C@H]1O
- H(+) [hydron]: CHEBI:15378; formula H, charge 1; SMILES [H+]
Reaction SMILES (left to right): CC1=C(O)C(CO)=C2COC(=O)C2=C1O.C[S+](CC[C@H]([NH3+])C(=O)[O-])C[C@H]1O[C@@H](N2C=NC3=C2N=CN=C3N)[C@H](O)[C@@H]1O>>COC1=C2C(=O)OCC2=C(CO)C(O)=C1C.NC1=NC=NC2=C1N=CN2[C@@H]1O[C@H](CSCC[C@H]([NH3+])C(=O)[O-])[C@@H](O)[C@H]1O.[H+]
Status: approved, chemically balanced.

Enzymes curated in Swiss-Prot (1 proteins, 1 organisms):
- Annulohypoxylon moriforme (Filamentous fungus) (Hypoxylon moriforme): mfmE, O-methyltransferase mfmE (P9WEG4; physiological direction left-to-right; experimental; PMID:38404388)

Literature: PMID:38404388

These participants make up RHEA:82671: 5,7-dihydroxy-4-(hydroxymethyl)-6-methylphthalide + S-adenosyl-L-methionine = 5-hydroxy-4-(hydroxymethyl)-7-methoxy-6-methylphthalide + S-adenosyl-L-homocysteine + H(+)
